thromboxane A2 + reduced [NADPH--hemoprotein reductase] + O2 = 18-hydroxy-thromboxane A2 + oxidized [NADPH--hemoprotein reductase] + H2O + H(+)
Rhea reaction RHEA:53940

Left side:
- thromboxane A2 [thromboxane A2(1−)]: CHEBI:57445; formula C20H31O5, charge -1; SMILES CCCCC[C@H](O)/C=C/[C@H]1O[C@H]2C[C@H](O2)[C@@H]1C/C=C\CCCC(=O)[O-]
- reduced [NADPH--hemoprotein reductase]: GENERIC:11964; reactive part FMNH2 (CHEBI:57618)
- O2 [dioxygen]: CHEBI:15379; formula O2, charge 0; SMILES O=O
Right side:
- 18-hydroxy-thromboxane A2 [18-hydroxythromboxane A2(1−)]: CHEBI:137989; formula C20H31O6, charge -1; SMILES CCC(O)CC[C@H](O)/C=C/[C@H]1O[C@H]2C[C@H](O2)[C@@H]1C/C=C\CCCC(=O)[O-]
- oxidized [NADPH--hemoprotein reductase]: GENERIC:11965; reactive part FMN (CHEBI:58210)
- H2O [water]: CHEBI:15377; formula H2O, charge 0; SMILES O
- H(+) [hydron]: CHEBI:15378; formula H, charge 1; SMILES [H+]
Reaction SMILES (left to right): CCCCC[C@H](O)/C=C/[C@H]1O[C@H]2C[C@H](O2)[C@@H]1C/C=C\CCCC(=O)[O-].CC1=C(C)C=C2C(=C1)NC1=C(NC(=O)NC1=O)N2C[C@H](O)[C@H](O)[C@H](O)COP(=O)([O-])[O-].O=O>>CCC(O)CC[C@H](O)/C=C/[C@H]1O[C@H]2C[C@H](O2)[C@@H]1C/C=C\CCCC(=O)[O-].CC1=C(C)C=C2C(=C1)/N=C1/C(=O)[N-]C(=O)N=C1N2C[C@H](O)[C@H](O)[C@H](O)COP(=O)([O-])[O-].[H]O[H].[H+]
Status: approved, chemically balanced.

Literature: PMID:15789615
